Reaction: acryloyl-CoA (MNXM1364005) + H(+) (MNXM1) + NADPH (MNXM738702) = propanoyl-CoA (MNXM1364266) + NADP(+) (MNXM5)
Mass and charge balanced.

The same reaction in each source database:
- BiGG: H+ + Nicotinamide adenine dinucleotide phosphate - reduced + Propenoyl-CoA = Nicotinamide adenine dinucleotide phosphate + Propanoyl-CoA
- KEGG: Propanoyl-CoA + NADP+ <=> Propenoyl-CoA + NADPH + H+
- MetaCyc: propanoyl-CoA + NADP+ <= acryloyl-CoA + NADPH + H+
- Rhea: propanoyl-CoA + NADP(+) = acryloyl-CoA + NADPH + H(+)
- SABIO-RK: NADP+ + Propanoyl-CoA = H+ + NADPH + Acryloyl-CoA
- ModelSEED: NADPH + H+ + Acrylyl-CoA = NADP + Propionyl-CoA
- ModelSEED: NADP + Propionyl-CoA = NADPH + H+ + Acrylyl-CoA
- VMH: Nicotinamide adenine dinucleotide phosphate - reduced + h + acryloyl-CoA(4-) => Nicotinamide adenine dinucleotide phosphate + Propanoyl-CoA

Names: Propanoyl-CoA:NADP+ 2-oxidoreductase; Propanoyl-CoA:NADP+ 2-oxidoreductase, nucleus; propanoyl-CoA:NADP+ 2-oxidoreductase; acrylyl-CoA reductase (NADPH); Acrylyl-CoA reductase (NADPH); R00919; propanoyl-CoA:NADP+ oxidoreductase; propanoyl-CoA:NADP+ 2-oxidoreductase, nucleus; R_PCNOn
EC numbers: 1.3.1.-; 1.3.1.84 (acrylyl-CoA reductase (NADPH))
Source identifiers: BiGG PCNO, BiGG PCNOn, KEGG R00919, MetaCyc RXN-9087, Rhea 26454, SABIO-RK 1239, ModelSEED rxn00668, ModelSEED rxn35427, VMH ACOAR
MetaNetX MNXR188621
